SynGO synapse annotation of Syp
GO-CAM causal activity model. Organism: Mus musculus.
Rationale: The authors developed an optical imaging assay in primary cell culture and first loaded the recycling synaptic vesicles with FM4-64 dye during 60 s of 20 Hz electrical stimulation (Gaffield and Betz, 2006; see Figure 7-figure supplement 1 for example images) and then monitored destaining with time-lapse fluorescence imaging during low frequency (0.2 Hz) stimulation in the absence of dye, followed by near complete destaining with a second 20 Hz train. The results indicate that destaining at 0.2Hz is significantly increased in synapses of different null mutants (SYP1,2 SYG1,3), most importantly between QKO and TKO + SYP1. Given other evidence in the same study (Fig 2-6), the data indicate that SYP1 is a negative regulator of exocytosis, and especially of fusogenicity, suggesting a role in the priming steps. Protein names; SYP1 = synaptophysin/SYP; SYP2 = synaptophysin-2 aka. synaptoporin/SYNPR; SYG1 = synaptogyrin-1/SYNGR1; SYG3 = synaptogyrin-3/SYNGR3.. Experimental description: Synaptophysin 1 antibody confirmed knockout of SYP (Fig 1, mouse line Jackson labs 008415) antibody: RRID:AB_2313839, Millipore mouse used at 1:2000

Annotated activities:
1. activity of Syp [PMID 31090538]
   part of: regulation of synaptic vesicle priming (occurs in hippocampal formation) [PMID 31090538]

Gene products: Syp